Relations of Homo sapiens IL23R in Comparative Toxicogenomics Database, through Pathway Commons
This database curates links between chemicals and genes. Its gene-to-gene pairs are inferred by rule, often only because both genes are linked to the same chemical, so the cited papers may not show a direct effect.

IL23R has its expression controlled by TGFB1 [PMID 27783946].
IL23R is affected by Glyphosate [PMID 31295307]; aflatoxin B1 [PMID 30157460]; all-trans-retinoic acid [PMID 33167477]; benzo[a]pyrene [PMID 27901495, 30157460]; bis(2-ethylhexyl) phthalate [PMID 31163220]; methotrexate [PMID 24449571]; sodium arsenite [PMID 29301061, 37682722]; zinc sulfate [PMID 16330358].